YGR126W (SGD:S000003358)
GO-CAM causal activity model. Organism: Saccharomyces cerevisiae S288C.

Annotated activities:
- YGR126W has no recorded biological process [GO_REF:0000015]
- YGR126W has no recorded molecular function [GO_REF:0000015]
Other statements:
- YGR126W (located in cytoplasm) [PMID 14562095]
- YGR126W (located in nucleus) [PMID 14562095]